Organism: Methanosarcina thermophila

Member: Probable deoxyhypusine synthase, gene dys, UniProt Q977X6, EC 2.5.1.46
  [eIF5A protein]-L-lysine + spermidine = [eIF5A protein]-deoxyhypusine + propane-1,3-diamine [RHEA:33299]
  Cofactors: NAD(+)
  Function: Catalyzes the NAD-dependent oxidative cleavage of spermidine and the subsequent transfer of the butylamine moiety of spermidine to the epsilon-amino group of a specific lysine residue of the eIF-5A precursor protein to form the intermediate deoxyhypusine residue.

Pathway: eIF5A hypusination (protein modification) in Methanosarcina thermophila.
